Left side:
- (E)-hex-2-enal [(2E)-hexenal]: CHEBI:28913; formula C6H10O, charge 0; SMILES CCC/C=C/C=O
- NADP(+) [NADP(3−)]: CHEBI:58349; formula C21H25N7O17P3, charge -3; SMILES NC(=O)c1ccc[n+]([C@@H]2O[C@H](COP(=O)([O-])OP(=O)([O-])OC[C@H]3O[C@@H](n4cnc5c(N)ncnc54)[C@H](OP(=O)([O-])[O-])[C@@H]3O)[C@@H](O)[C@H]2O)c1
- H2O [water]: CHEBI:15377; formula H2O, charge 0; SMILES O
Right side:
- (E)-hex-2-enoate [(2E)-hexenoate]: CHEBI:87722; formula C6H9O2, charge -1
- NADPH [NADPH(4−)]: CHEBI:57783; formula C21H26N7O17P3, charge -4; SMILES NC(=O)C1=CN([C@@H]2O[C@H](COP(=O)([O-])OP(=O)([O-])OC[C@H]3O[C@@H](n4cnc5c(N)ncnc54)[C@H](OP(=O)([O-])[O-])[C@@H]3O)[C@@H](O)[C@H]2O)C=CC1
- 2 x H(+) [hydron]: CHEBI:15378; formula H, charge 1; SMILES [H+]
Status: approved, chemically balanced.

Literature: PMID:12943535

These participants make up RHEA:87483: (E)-hex-2-enal + NADP(+) + H2O = (E)-hex-2-enoate + NADPH + 2 H(+)
Specific form of: a medium-chain fatty aldehyde + NADP(+) + H2O = a medium-chain fatty acid + NADPH + 2 H(+) (RHEA:80815)
